Organism: Pseudomonas aeruginosa PAO1
Location: Cytoplasmic
Specific function: sequence-specific DNA binding, DNA binding

Protein: probable transcriptional regulator (PA0535)